superpathway of lipoxygenase

Organisms with evidence: Nicotiana tabacum, Solanum tuberosum, Hordeum vulgare, Oryza sativa, Cucumis sativus, Allium sativum
Source: PlantCyc 17.0

Reactions in order:
[traumatin and (Z)-3-hexen-1-yl acetate biosynthesis]
1. dioxygen + α-linolenate => 13(S)-HpOTre (EC 1.13.11.12; RXN-1321)
   enzyme: linolenate 13S-lipoxygenase [Oryza sativa], encoded by RLL2; evidence: PMID 7508918. Note: This rice lipoxygenase introduced molecular oxygen exclusively at the C-13 position of linoleate and linolenate. Its gene expression in leaf was induced by the incompatible race of the rice blast fungus Magnaporthe grisea.
   enzyme: linolenate 13S-lipoxygenase [Arabidopsis thaliana], encoded by LOX2 (AT3G45140), LOX6 (AT1G67560); located in chloroplast; evidence: PMID 18949503, 17369372, 7567995. Note: The Arabidopsis genome has six predicted lipoxygenases. In vitro enzyme assay indicated that AtLOX-1 and AtLOX-5 are 9S-lipoxygenases which oxygenated both linoleate and linolenate with similar activities, whereas AtLOX-2, AtLOX-3, AtLOX-4 and AtLOX-6 are 13S-lipoxygenases with preferred activities towards linolenate. Gene expression analysis suggested a role in lateral root development for AtLOX-1 and ATLOX-5. The absence of wound-induced jasmonic acid accumulation in LOX2 antisense plants indicated LOX2 is required for jasmonic acid synthesis.
   enzyme: linolenate lipoxygenase [Zea mays], encoded by Zm00001d003533
   enzyme: linolenate 13-lipoxygenase [Solanum tuberosum], encoded by LOX3; evidence: PMID 8702864. Note: Three lipoxygenases have been characterized in potato. LOX1 is mainly expressed in roots and tuber, preferentially uses linoleate as substrate, and has a 9-LOX specific activity. LOX2 and LOX3, are mainly expressed in leaves, preferentially use linolenate as substrate, and have 13-LOX specific activities. Gene expression of both LOX2 and LOX3 were markedly increased upon wounding.
   enzyme: linolenate 13-lipoxygenase [Solanum tuberosum], encoded by LOX2; evidence: PMID 8702864. Note: Three major lipoxygenases have been characterized in potato. LOX1 is mainly expressed in roots and tuber, preferentially uses linoleate as substrate, and has a 9-LOX specific activity. LOX2 and LOX3, are mainly expressed in leaves, preferentially use linolenate as substrate, and have 13-LOX specific activities. Gene expression of both LOX2 and LOX3 were markedly increased upon wounding.
   enzyme: linolenate 13S-lipoxygenase [Arabidopsis thaliana], encoded by LOX3 (AT1G17420), LOX4 (AT1G72520); evidence: PMID 18949503, 17369372, 7567995. Note: The Arabidopsis genome has six predicted lipoxygenases. In vitro enzyme assay indicated that AtLOX-1 and AtLOX-5 are 9S-lipoxygenases which oxygenated both linoleate and linolenate with similar activities, whereas AtLOX-2, AtLOX-3, AtLOX-4 and AtLOX-6 are 13S-lipoxygenases with preferred activities towards linolenate. Gene expression analysis suggested a role in lateral root development for AtLOX-1 and ATLOX-5. The absence of wound-induced jasmonic acid accumulation in LOX2 antisense plants indicated LOX2 is required for jasmonic acid synthesis.
   enzyme: linoleate 13S-lipoxygenase [Zea mays], encoded by Zm00001d053675; located in plastid stroma
2. 13(S)-HpOTre => (9Z)-traumatin + (3Z)-hexenal (EC 4.2.1, 4.2.1; RXN-1345)
   enzyme: hydroperoxide lyase [Arabidopsis thaliana], gene not recorded; located in chloroplast; evidence: PMID 9701595. Note: The HPL1 protein has a chloroplast transit signal. Expression of HPL1 in E.coli demonstrated its enzyme activity. HPL1 utilizes both 13-hydroperoxylinolenate and 13-hydroperoxylinoleate as substrates, but its enzyme activity is 10-fold higher with 13-hydroperoxylinolenate.
3. linoleate + dioxygen => (13S)-HPODE (EC 1.13.11.12; LIPOXYGENASE-RXN)
   enzyme: linoleate 13S-lipoxygenase [Oryza sativa], encoded by RLL2; evidence: PMID 7508918. Note: This rice lipoxygenase introduced molecular oxygen exclusively at the C-13 position of linoleate and linolenate. Its gene expression in leaf was induced by the incompatible race of the rice blast fungus Magnaporthe grisea.
   enzyme: linoleate 13S-lipoxygenase [Arabidopsis thaliana], encoded by LOX2 (AT3G45140), LOX6 (AT1G67560); located in chloroplast; evidence: PMID 18949503, 17369372, 7567995. Note: The Arabidopsis genome has six predicted lipoxygenases. In vitro enzyme assay indicated that AtLOX-1 and AtLOX-5 are 9S-lipoxygenases which oxygenated both linoleate and linolenate with similar activities, whereas AtLOX-2, AtLOX-3, AtLOX-4 and AtLOX-6 are 13S-lipoxygenases with preferred activities towards linolenate. Gene expression analysis suggested a role in lateral root development for AtLOX-1 and ATLOX-5. The absence of wound-induced jasmonic acid accumulation in LOX2 antisense plants indicated LOX2 is required for jasmonic acid synthesis.
   enzyme: 13-lipoxygenase [Allium sativum], gene not recorded; evidence: PMID 8690066. Note: No additional enzyme information is available from the literature.
   enzyme: linoleate 13S-lipoxygenase [Solanum tuberosum], encoded by lox1:St:2. Note: A novel potato tuber lipoxygenase (LOX) has been recently characterized. Unlike any other potato LOX, it has dual positional specificity and produces equal molar amounts of 9- and 13-hydroperoxides with linoleate. The 13/9-LOX has a dramatic preference for substrate linoleate over linolenate. Its activity towards linolenate is only 15% of that to linoleate. This 13/9-lipoxygenase represents only a minor isoform in tubers.
   enzyme: 13-S-lipoxygenase [Zea mays], encoded by lox10
   enzyme: linoleate 13-lipoxygenase [Solanum tuberosum], encoded by LOX3; evidence: PMID 8702864. Note: Three lipoxygenases have been characterized in potato. LOX1 is mainly expressed in roots and tuber, preferentially uses linoleate as substrate, and has a 9-LOX specific activity. LOX2 and LOX3, are mainly expressed in leaves, preferentially use linolenate as substrate, and have 13-LOX specific activities. Gene expression of both LOX2 and LOX3 were markedly increased upon wounding.
   enzyme: linoleate 13-lipoxygenase [Solanum tuberosum], encoded by LOX2; evidence: PMID 8702864. Note: Three major lipoxygenases have been characterized in potato. LOX1 is mainly expressed in roots and tuber, preferentially uses linoleate as substrate, and has a 9-LOX specific activity. LOX2 and LOX3, are mainly expressed in leaves, preferentially use linolenate as substrate, and have 13-LOX specific activities. Gene expression of both LOX2 and LOX3 were markedly increased upon wounding.
   enzyme: linoleate 13S-lipoxygenase [Arabidopsis thaliana], encoded by LOX3 (AT1G17420); evidence: PMID 18949503, 17369372, 7567995. Note: The Arabidopsis genome has six predicted lipoxygenases. In vitro enzyme assay indicated that AtLOX-1 and AtLOX-5 are 9S-lipoxygenases which oxygenated both linoleate and linolenate with similar activities, whereas AtLOX-2, AtLOX-3, AtLOX-4 and AtLOX-6 are 13S-lipoxygenases with preferred activities towards linolenate. Gene expression analysis suggested a role in lateral root development for AtLOX-1 and ATLOX-5. The absence of wound-induced jasmonic acid accumulation in LOX2 antisense plants indicated LOX2 is required for jasmonic acid synthesis.
   enzyme: linoleate 13S-lipoxygenase [Zea mays], encoded by Zm00001d053675; located in plastid stroma
   enzyme: lonoleate 13S-lipoxygenase [Arabidopsis thaliana], encoded by LOX4 (AT1G72520); evidence: PMID 18949503, 17369372, 7567995. Note: The Arabidopsis genome has six predicted lipoxygenases. In vitro enzyme assay indicated that AtLOX-1 and AtLOX-5 are 9S-lipoxygenases which oxygenated both linoleate and linolenate with similar activities, whereas AtLOX-2, AtLOX-3, AtLOX-4 and AtLOX-6 are 13S-lipoxygenases with preferred activities towards linolenate. Gene expression analysis suggested a role in lateral root development for AtLOX-1 and ATLOX-5. The absence of wound-induced jasmonic acid accumulation in LOX2 antisense plants indicated LOX2 is required for jasmonic acid synthesis.
4. (13S)-HPODE => (9Z)-traumatin + 1-hexanal (EC 4.2.1, 4.2.1; HYDROHEX-RXN)
   enzyme: hydroperoxide lyase [Arabidopsis thaliana], gene not recorded; located in chloroplast; evidence: PMID 9701595. Note: The HPL1 protein has a chloroplast transit signal. Expression of HPL1 in E.coli demonstrated its enzyme activity. HPL1 utilizes both 13-hydroperoxylinolenate and 13-hydroperoxylinoleate as substrates, but its enzyme activity is 10-fold higher with 13-hydroperoxylinolenate.
5. (9Z)-traumatin => traumatin (RXN-1349)
   no enzyme is linked to this step in the database
   follows step 2
6. traumatin + dioxygen => traumatate + H+ (RXN-23336; spontaneous)
7. dioxygen + (9Z)-traumatin => 9-hydroperoxytraumatin (EC 1.13.11.12; RXN-23334)
   no enzyme is linked to this step in the database
   follows step 2, 4
8. 9-hydroperoxytraumatin + (9Z)-traumatin => 9-hydroxy traumatin + 9,10-epoxy-12-oxododecanoate (EC 1.11.2.3; RXN-23335)
   no enzyme is linked to this step in the database
9. (3Z)-hexenal => (E)-2-hexenal (RXN-1346; spontaneous)
10. (E)-2-hexenal + NADPH + H+ <=> (E)-2-hexenol + NADP+ (EC 1.1.1.2; RXN-12299)
   enzyme: trans-2-hexenal reductase [Arabidopsis thaliana], encoded by AT1G54870; evidence: PMID 21169366. Note: ChlADR is an aldehyde reductase (ADR) that catalyzes the reduction of the carbonyl groups on saturated and alpha,beta-unsaturated aldehydes with 5 or more carbons in vitro. It is a member of the short-chain dehydrogenase/reductase (SDR) family of proteins. The N-terminal region of this protein directs GFP to the chloroplast where where ChlADR likely helps to maintain the photosynthetic process by detoxifying reactive carbonyls formed during lipid peroxidation. Interestingly, in vitro this protein is also able to reduce cis-3-hexenal, a major plant volatile compound that contributes to green leaf odor, as well as methylglyoxal, an α-dicarbonyl compound that is produced during glycolysis, fatty acid metabolism, and protein metabolism. A second chloroplastic ADR as well as two cytosolic ADRs (SDR2 and SDR1) in Arabidopsis thaliana col with similar enzymatic activity have also been characterized.
   enzyme: trans-2-hexenal reducatase [Arabidopsis thaliana], encoded by ChlADR (AT3G04000); evidence: PMID 21169366. Note: ChlADR is an aldehyde reductase (ADR) that catalyzes the reduction of the carbonyl groups on saturated and alpha,beta-unsaturated aldehydes with 5 or more carbons in vitro. It is a member of the short-chain dehydrogenase/reductase (SDR) family of proteins. The N-terminal region of this protein directs GFP to the chloroplast where where ChlADR likely helps to maintain the photosynthetic process by detoxifying reactive carbonyls formed during lipid peroxidation. Interestingly, in vitro this protein is also able to reduce (3Z)-hexenal, a major plant volatile compound that contributes to green leaf odor, as well as methylglyoxal, an α-dicarbonyl compound that is produced during glycolysis, fatty acid metabolism, and protein metabolism. A second chloroplastic ADR as well as two cytosolic ADRs (SDR2 and SDR1) in Arabidopsis thaliana with similar enzymatic activity have also been characterized.
   enzyme: trans-hexenal reductase [Arabidopsis thaliana], encoded by SDR1 (AT3G61220); located in cytosol; evidence: PMID 18599651, 21169366. Note: CytADR/SDR1 is an aldehyde reductase (ADR) that catalyzes the reduction of the carbonyl groups on saturated and alpha,beta-unsaturated aldehydes with 5 or more carbons in vitro. It also shows some in vitro reductase activity against menthone and dehydrogenase activity with neomenthol, however, these compounds are not likely to represent physiological substrates because they may not occur naturally in Arabidopsis thaliana. CytADR is a member of the short-chain dehydrogenase/reductase (SDR) family of proteins. When expressed in E.coli, this enzyme can be purified as a monomer. GFP-tagged CytADR appears to localize to the cytoplasm where it likely helps to detoxify reactive carbonyls. The enzyme might also play a role in various plant defense responses based on the aberrant phenotypes of sdr1 mutant plants. Two chloroplastic ADRs, AT1G54870 and ChlADR, as well as a second putative cytosolic ADR in Arabidopsis thaliana with similar enzymatic activity have also been characterized.
   enzyme: trans-2-hexenal reductase [Arabidopsis thaliana], encoded by SDR2 (AT2G24190); evidence: PMID 21169366. Note: CytADR is an aldehyde reductase (ADR) that catalyzes the reduction of the carbonyl groups on saturated and alpha,beta-unsaturated aldehydes with 5 or more carbons in vitro. It is a member of the short-chain dehydrogenase/reductase (SDR) family of proteins. It is believed that this enzyme localizes to the cytosol like the closely-related ADR protein where they likely help to detoxify reactive carbonyls. Interestingly, in vitro this protein is also able to reduce methylglyoxal, an α-dicarbonyl compound that may be produced during glycolysis, fatty acid metabolism, and protein metabolism. Two chloroplastic (AT1G54870 and ChlADR) as well as a second cytosolic ADR in Arabidopsis thaliana with similar enzymatic activity have also been characterized.
   enzyme: trans-2-hexenal reductase [Arabidopsis thaliana], encoded by AKR4C9 (AT2G37770); located in chloroplast; evidence: PMID 19616008, 21169366. Note: ChlAKR / AKR4C9 is an NADPH-dependent aldo-keto reductase that can act on a wide range of substrates in vitro, including sugars, steroids, and aromatic and aliphatic aldehydes. The enzyme could act both to reduce and oxidize compounds. For example, it reduced several carbonyls (C3, C17. C20) and oxidized hydroxyl group (C17) on ketosteroids. When tested against saturated and unsaturated aldehydes and ketones in a separate study, it only showed activity with aldehydes. Some representative reactions catalyzed by this enzyme in vitro are shown, but, many other substrates have not been depicted. GFP-tagged AKR localizes to the chloroplast where where this enzyme likely helps to maintain the photosynthetic process by detoxifying reactive carbonyls formed during lipid peroxidation. It may cooperate with other enzymes in that organelle, including AOR and the ChlADRs, such as AT1G54870, which share some over-lapping substrates. In general, AKR might have higher efficiency for reducing the aldehyde group of most substrates compared to the ChlADRs. Interestingly, in vitro this protein is also able to reduce methylglyoxal, an α-dicarbonyl compound that may be produced during glycolysis, fatty acid metabolism, and protein metabolism. Transcript levels for this enzyme rise in response to a number of stresses, including osmotic and oxidative stress. To date, the precise enzymatic reaction, or suite of reactions, catalyzed by AKR4C9 in planta have not been determined, but, there is evidence that this enzyme plays a detoxifying role in periods of stress.
11. (3Z)-hexenal + NADH + H+ => (3Z)-hex-3-en-1-ol + NAD+ (RXN-1347)
   no enzyme is linked to this step in the database
12. acetyl-CoA + (3Z)-hex-3-en-1-ol => (3Z)-hex-3-en-1-yl acetate + coenzyme A (EC 2.3.1.195; RXN-11852)
   enzyme: (Z)-3-hexen-1-ol acetyltransferase [Arabidopsis thaliana], encoded by AT3G03480; evidence: PMID 12226525, 17163881. Note: Acetyl CoA:(Z)-3-hexen-1-ol acetyltransferase (CHAT) of Arabidopsis thaliana catalyzes the production of (3Z)-hex-3-en-1-yl acetate from (3Z)-hex-3-en-1-ol and acetyl-CoA. The AT3G03480 gene of Arabidopsis thaliana was down-regulated by using an RNAi construct consisting of the last 452 nucleotides of the open reading frame. Reduced transcription correlated with reduced production of (3Z)-hex-3-en-1-yl acetate. Furthermore, mutants that were obtained by tDNA insertion into the gene produced no (3Z)-hex-3-en-1-yl acetate at all. Partially purified protein behaved as a monomer with a size of 49 kDa. The AT3G03480 gene was cloned and expressed in E. coli with a His tag and the recombinant protein was purified. The enzyme was assayed with various substrate, and was shown to prefer primary, medium-chain-length, aliphatic alcohols. It had a very low activity with alcohols of more than 10 carbon atoms in length.
[divinyl ether biosynthesis II]
13. (13S)-HPODE => etheroleate + H2O (EC 4.2.1.cc; RXN-8504)
   enzyme: 13-divinyl ether synthase [Allium sativum], gene not recorded
   follows step 3
[9-lipoxygenase and 9-hydroperoxide lyase pathway]
14. α-linolenate + dioxygen => 9(S)-HpOTre (EC 1.13.11.58; RXN-8497)
   enzyme: 9-lipoxygenase [Oryza sativa], encoded by r9-LOX1; evidence: PMID 12452441, 14634153. Note: General Background Lipoxygenases (LOX) are nonheme iron-containing enzymes that catalyze the dioxygenation of fatty acids with a 1,4-pentadiene structure and are ubiquitous among eukaryotes. In plants, LOX enzymes are known to insert oxygen at position C-9 (9-LOX) or position C-13 (13-LOX) (counting from the carboxylate group) of linoleate and α-linolenate, the most abundant fatty acids in plant membrane lipids. In most, if not all, of the plant species studied so far lipoxygenases are encoded by gene families. In several plants, suh as soybeans, there are three major lipoxygenase isoforms, which were named LOX1, LOX2 and LOX3. The oxygen is inserted into one of the carbons that participate in the cis double bonds of the substrate. During the process that bond is moved to a neighboring carbon and changes to a trans configuration. So, for example, linoleate ((9Z,12Z)-octadeca-9,12-dienoate) becomes 9(S)-hydroperoxy-10(E),12(Z)-octadecadienoate via 9-LOX activity, and (9Z,11E)-(13S)-13-hydroperoxyoctadeca-9,11-dienoate via 13-LOX activity. About This Enzyme A cDNA was isolated from rice seeds, which encodes a 9-lipoxygenase (9-LOX). The recombinant protein has equal activity towards linoleic acid and linolenic acid, and the activity is specifically a 9-LOX. Its 13-LOX activity is only 4% of the total LOX activity.
   enzyme: linolenate 9S-lipoxygenase [Solanum tuberosum], encoded by lox1:St:2. Note: A novel potato tuber lipoxygenase (LOX) has been recently characterized. Unlike any other potato LOX, it has dual positional specificity and produces equal molar amounts of 9- and 13-hydroperoxides with linoleate. The 13/9-LOX has a dramatic preference for substrate linoleate over linolenate. Its activity towards linolenate is only 15% of that to linoleate. This 13/9-lipoxygenase represents only a minor isoform in tubers.
   enzyme: linolenate 9S-lipoxygenase [Arabidopsis thaliana], encoded by LOX1 (AT1G55020); evidence: PMID 18949503, 17369372, 7567995. Note: The Arabidopsis genome has six predicted lipoxygenases. In vitro enzyme assay indicated that AtLOX-1 and AtLOX-5 are 9S-lipoxygenases which oxygenated both linoleate and linolenate with similar activities, whereas AtLOX-2, AtLOX-3, AtLOX-4 and AtLOX-6 are 13S-lipoxygenases with preferred activities towards linolenate. Gene expression analysis suggested a role in lateral root development for AtLOX-1 and ATLOX-5. The absence of wound-induced jasmonic acid accumulation in LOX2 antisense plants indicated LOX2 is required for jasmonic acid synthesis.
   enzyme: 9-lipoxygenase [Solanum tuberosum], encoded by LOX1; evidence: PMID 8702864. Note: The potato genome, like many other plant genomes, contains a large gene family of lipoxygenase. They further fall into three distinct classes, each includes a number of genes in the genome. LOX1 is mainly expressed in roots and tuber, preferentially uses linoleic acid as substrate, and has a 9-LOX specific activity. LOX2 and LOX3, are mainly expressed in leaves, preferentially use linolenic acid as substrate, and have 13-LOX specific activities.
   enzyme: linolenate 9S-lipoxygenase [Arabidopsis thaliana], encoded by LOX5 (AT3G22400); located in chloroplast; evidence: PMID 18949503, 17369372, 7567995. Note: The Arabidopsis genome has six predicted lipoxygenases. In vitro enzyme assay indicated that AtLOX-1 and AtLOX-5 are 9S-lipoxygenases which oxygenated both linoleate and linolenate with similar activities, whereas AtLOX-2, AtLOX-3, AtLOX-4 and AtLOX-6 are 13S-lipoxygenases with preferred activities towards linolenate. Gene expression analysis suggested a role in lateral root development for AtLOX-1 and ATLOX-5. The absence of wound-induced jasmonic acid accumulation in LOX2 antisense plants indicated LOX2 is required for jasmonic acid synthesis.
15. 9(S)-HpOTre => (3Z,6Z)-nonadienal + 9-oxononanoate (EC 4.2.1; RXN-8503)
   enzyme: 9/13-hydroperoxide lyase [Oryza sativa], encoded by OsHPL1, OsHPL2
16. linoleate + dioxygen => (9S)-HPODE (EC 1.13.11.58; RXN-8495)
   enzyme: 9-lipoxygenase [Oryza sativa], encoded by r9-LOX1; evidence: PMID 12452441, 14634153. Note: General Background Lipoxygenases (LOX) are nonheme iron-containing enzymes that catalyze the dioxygenation of fatty acids with a 1,4-pentadiene structure and are ubiquitous among eukaryotes. In plants, LOX enzymes are known to insert oxygen at position C-9 (9-LOX) or position C-13 (13-LOX) (counting from the carboxylate group) of linoleate and α-linolenate, the most abundant fatty acids in plant membrane lipids. In most, if not all, of the plant species studied so far lipoxygenases are encoded by gene families. In several plants, suh as soybeans, there are three major lipoxygenase isoforms, which were named LOX1, LOX2 and LOX3. The oxygen is inserted into one of the carbons that participate in the cis double bonds of the substrate. During the process that bond is moved to a neighboring carbon and changes to a trans configuration. So, for example, linoleate ((9Z,12Z)-octadeca-9,12-dienoate) becomes 9(S)-hydroperoxy-10(E),12(Z)-octadecadienoate via 9-LOX activity, and (9Z,11E)-(13S)-13-hydroperoxyoctadeca-9,11-dienoate via 13-LOX activity. About This Enzyme A cDNA was isolated from rice seeds, which encodes a 9-lipoxygenase (9-LOX). The recombinant protein has equal activity towards linoleic acid and linolenic acid, and the activity is specifically a 9-LOX. Its 13-LOX activity is only 4% of the total LOX activity.
   enzyme: linoleat 9S-lipoxygenase [Solanum tuberosum], encoded by lox1:St:2. Note: A novel potato tuber lipoxygenase (LOX) has been recently characterized. Unlike any other potato LOX, it has dual positional specificity and produces equal molar amounts of 9- and 13-hydroperoxides with linoleate. The 13/9-LOX has a dramatic preference for substrate linoleate over linolenate. Its activity towards linolenate is only 15% of that to linoleate. This 13/9-lipoxygenase represents only a minor isoform in tubers.
   enzyme: linoleate 9S-lipoxygenase [Arabidopsis thaliana], encoded by LOX1 (AT1G55020); evidence: PMID 18949503, 17369372, 7567995. Note: The Arabidopsis genome has six predicted lipoxygenases. In vitro enzyme assay indicated that AtLOX-1 and AtLOX-5 are 9S-lipoxygenases which oxygenated both linoleate and linolenate with similar activities, whereas AtLOX-2, AtLOX-3, AtLOX-4 and AtLOX-6 are 13S-lipoxygenases with preferred activities towards linolenate. Gene expression analysis suggested a role in lateral root development for AtLOX-1 and ATLOX-5. The absence of wound-induced jasmonic acid accumulation in LOX2 antisense plants indicated LOX2 is required for jasmonic acid synthesis.
   enzyme: 9-lipoxygenase [Solanum tuberosum], encoded by LOX1; evidence: PMID 8702864. Note: The potato genome, like many other plant genomes, contains a large gene family of lipoxygenase. They further fall into three distinct classes, each includes a number of genes in the genome. LOX1 is mainly expressed in roots and tuber, preferentially uses linoleic acid as substrate, and has a 9-LOX specific activity. LOX2 and LOX3, are mainly expressed in leaves, preferentially use linolenic acid as substrate, and have 13-LOX specific activities.
   enzyme: 9S-lipoxygenase [Avena sativa], encoded by LOX2, LOX1. Note: A cDNA was cloned from developing seeds of Avena sativa. The cDNA has an ORF of 2586 basepairs, which encodes a protein with 862 amino acids. This shares more tham 70% identity with rice lipoxygenases and belongs to type I lipoxygenase, as it does not contain chloroplast transit peptide. Type I lipoxygenases introduce a peroxide group at C9 position of linolenic and linoleic acid [PMID 21784965].
   enzyme: linoleate 9S-lipoxygenase [Arabidopsis thaliana], encoded by LOX5 (AT3G22400); located in chloroplast; evidence: PMID 18949503, 17369372, 7567995. Note: The Arabidopsis genome has six predicted lipoxygenases. In vitro enzyme assay indicated that AtLOX-1 and AtLOX-5 are 9S-lipoxygenases which oxygenated both linoleate and linolenate with similar activities, whereas AtLOX-2, AtLOX-3, AtLOX-4 and AtLOX-6 are 13S-lipoxygenases with preferred activities towards linolenate. Gene expression analysis suggested a role in lateral root development for AtLOX-1 and ATLOX-5. The absence of wound-induced jasmonic acid accumulation in LOX2 antisense plants indicated LOX2 is required for jasmonic acid synthesis.
17. (9S)-HPODE => (3Z)-nonenal + 9-oxononanoate (EC 4.2.1; RXN-8502)
   enzyme: 9/13-hydroperoxide lyase [Oryza sativa], encoded by OsHPL1, OsHPL2
[9-lipoxygenase and 9-allene oxide synthase pathway]
18. (9S)-HPODE => 9,10-epoxy-10,12Z-octadecadienoate + H2O (EC 4.2.1.92; RXN-8499)
   enzyme: 9-allene oxide synthase [Solanum tuberosum], encoded by AOS
   follows step 16
19. 9,10-epoxy-10,12Z-octadecadienoate + H2O => (12Z)-9-hydroxy-10-oxo-octadec-12-enoate (EC 3.3.2; RXN-8501; spontaneous)
20. 9(S)-HpOTre => 9,10-epoxy-10,12Z,15Z-octadecatrienoate + H2O (EC 4.2.1.92; RXN-8500)
   enzyme: 9-allene oxide synthase [Solanum tuberosum], encoded by AOS
   follows step 14
[divinyl ether biosynthesis I]
21. 9(S)-HpOTre => colnelenate + H2O (EC 4.2.1.121; RXN-8498)
   enzyme: 9-divinyl ether synthase [Solanum tuberosum], encoded by StDES
   follows step 14
22. (9S)-HPODE => colneleate + H2O (EC 4.2.1.121; RXN-8496)
   enzyme: 9-divinyl ether synthase [Solanum tuberosum], encoded by StDES
   follows step 16

Genes (22): RLL2, LOX2, Zm00001d003533, LOX3, Zm00001d053675, LOX4, LOX6, lox1:St:2, lox10, AT1G54870, ChlADR, SDR1, SDR2, AKR4C9, AT3G03480, r9-LOX1, LOX1, LOX5, OsHPL1, OsHPL2, AOS, StDES

Identifier: PWY-5433
Pathway class: Fatty Acid Derivative Biosynthesis
Sub-pathways: traumatin and (Z)-3-hexen-1-yl acetate biosynthesis; divinyl ether biosynthesis II; 9-lipoxygenase and 9-hydroperoxide lyase pathway; 9-lipoxygenase and 9-allene oxide synthase pathway; divinyl ether biosynthesis I
Expected taxonomic range: Embryophyta
References: PMID 12221977, 11828481, 16960383, 16116284, 11060314, 7567995

Summary:
The lipoxygenase-catalyzed conversion of polyenoic fatty acids, specifically linoleate and linolenate in plants, and the subsequent reactions are collectively called the lipoxygenase pathway. The lipoxygenase pathway plays an important role in plant defense and giving plants the special "fresh green" odor. Lipoxygenases (LOX) are ubiquitous enzymes in eukaryotes. Depending on the positional specificities, they are further classified as 9-LOX and 13-LOX, converting polyunsaturated fatty acids to 9-hydroperoxides (9-HOPD and 9-HPOT) and 13-hydroperoxides (13-HPOD and 13-HPOT), respectively. The hydroperoxide intermediates are further metabolized by enzymes such as allene oxide synthase (AOS), hydroperoxide lyase (HPL), and divinyl ether synthase (DES), all belonging to the CYP74 family. Depending on the substrate preferences, being either a 9-hydroperoxide or 13-hydroperoxide, these enzymes are divided into 9- or 13-AOS, 9- or 13-HPL, and 9- or 13-DES. 13-AOS is ubiquitous to plants, it leads to the biosynthesis of the plant hormone and signaling molecule jasmonic acid. Similarly, 13-HPL activity has been detected in many plants. It leads to the biosynthesis of the regulatory molecule traumatin (12-oxo-trans-10-dodecenoate). In addition, the aldehydes and alcohols produced by 13-HPL give the unique flavors and tastes to plants, such as the cucumber odor. On the other hand, 9-AOS and 9-HPL have only been detected in a few plants. The 9-AOS product alpha-ketols may be involved in plant development control [PMID 16960383]. The 9-HPL derived aldehydes are known as defense compounds [PMID 16116284]. The DES activities have also only been detected in a few plants. Divinyl ethers such as colneleic acid and colnelenic acid, derived from DES act as antimicrobials [PMID 11060314].
